MNXR161000: Phospholipase A2 (18:1(9Z)/20:5(5Z,8Z,11Z,14Z,17Z)) (phosphatidylethanolamine)

Reaction: Phosphatidylethanolamine(18:1(9Z)/20:5(5Z,8Z,11Z,14Z,17Z)) + H2O = (5Z,8Z,11Z,14Z,17Z)-eicosapentaenoate + 1-Oleoylglycerophosphoethanolamine (Delta 9)
Not balanced or not checked.
Compounds:
- Phosphatidylethanolamine(18:1(9Z)/20:5(5Z,8Z,11Z,14Z,17Z)) (MNXM1093883; biggM:pe1819Z205n3)
- H2O (WATER; mnx:WATER), H2O, charge 0, SMILES [H]O[H]
- (5Z,8Z,11Z,14Z,17Z)-eicosapentaenoate (MNXM727959; chebi:58562), C20H29O2, charge -1, SMILES CC/C=C\C/C=C\C/C=C\C/C=C\C/C=C\CCCC(=O)[O-]
- 1-Oleoylglycerophosphoethanolamine (Delta 9) (MNXM9584; biggM:peole_hs), C23H46NO7P, charge 0, SMILES CCCCCCCC/C=C/CCCCCCCC(=O)OCC(O)COP(=O)(O)OCCN

The same reaction in each source database:
- BiGG PLA2PE_OLE_EPA_c (Phospholipase A2 (18:1(9Z)/20:5(5Z,8Z,11Z,14Z,17Z)) (phosphatidylethanolamine)): H+ + Timnodonic acid C20:5, n-3 + 1-Acyl-sn-glycero-3-phosphoethanolamine (n-C18:1) = H2O H2O + Phosphatidylethanolamine(18:1(9Z)/20:5(5Z,8Z,11Z,14Z,17Z))
